Complex: VEGF transcriptional complex
Species: Homo sapiens
Database: CORUM
Functions: nucleus; regulation of DNA-templated transcription; regulation of RNA biosynthetic process
Disease: This complex regulates Src-dependent hypoxia-induced expression of VEGF in pancreatic and prostate carcinomas.
Cell line: PANC-1 cells ; PC-3 cells
Purification: coimmunoprecipitation
Reference: PMID 15735682

Subunits (4):
- APEX1 (apurinic/apyrimidinic endodeoxyribonuclease 1): DNA repair nuclease/redox regulator APEX1
- CITED1 (Cbp/p300 interacting transactivator with ED-rich tail 1): Cbp/p300-interacting transactivator 1
- HIF1A (hypoxia inducible factor 1 subunit alpha): Hypoxia-inducible factor 1-alpha
- STAT3 (signal transducer and activator of transcription 3): Signal transducer and activator of transcription 3
